Pathway figure: Network uncovered using IPA
Paper: Identification of genes and gene pathways associated with major depressive disorder by integrative brain analysis of rat and human prefrontal cortex transcriptomes. K Malki, et al. Transl Psychiatry. 2015 Mar;5(3):e519. PMC4429169, F1
Candidate Homo sapiens genes, from OCR of the figure and alias matching: DDIT4, CLEC4A, NTRK2, UGT8, JUNB, SBSN, STAC, HBB, PRKCI, MARCKS
Candidate Mus musculus genes, from OCR of the figure and alias matching: Ddit4, Ntrk2, Junb, Sbsn, Map1, Stac, Hbb, Prkci, Asc2, Marcks

Caption: Network uncovered using IPA. The network includes 12 out of the 15 genes uploaded on the Ingenuity Pathway Analysis reference database. These genes are functionally related and have a role in the same network centred on NF-κb, MAPK and ERK signalling cascade. This network has previously been implicated in both MDD studies and in studies on response to antidepressant treatment. Genes central to the stress response signalling cascade have been highlighted in red. Genes identified as differentially expressed in MDD individuals have been highlighted: pink indicated upregulation and blue indicates downregulation. IPA, Ingenuity Pathway Analysis; MDD, major depressive disorder; NF-κb, nuclear factor kappa-light-chain-enhancer of activated B cells.
